Hypothesized model of insulin-induced activation of the endocannabinoid system and its effects on lipid accumulation in hepatocytes
Insulin increases expression of cannabinoid receptor 1 by suppressing lysosomal degradation via ERK signaling pathway. Shui-Yu Liu, et al. Int J Med Sci. 2026;23(6). PMC13181381, F6

Hypothesized model of insulin-induced activation of the endocannabinoid system and its effects on lipid accumulation in hepatocytes. In states of hyperinsulinemia, insulin binds to an insulin receptor and evokes the serial activation of signaling molecules such as ERK, which subsequently suppresses the lysosomal degradation pathway and eventually leads to the upregulation of CB1R protein expression. Consequently, this further enhances EC-stimulated fatty-acid uptake and lipid accumulation
